Transcription factor: IRF2BPL (interferon regulatory factor 2 binding protein like)
Species: Homo sapiens
Database: OmniPath curated transcription factor targets

Targets, with the resources that list them (3):
- GNRH1 (gonadotropin releasing hormone 1): CollecTRI, GOA, SIGNOR; PMID 17627301
- PDYN (prodynorphin): CollecTRI, SIGNOR; PMID 17627301
- PENK (proenkephalin): CollecTRI, GOA, SIGNOR; PMID 17627301
